Increase, Reactive oxygen species leads to Peptide Oxidation
Key event relationship 3509, AOP-Wiki
Upstream event: Increase, Reactive oxygen species
Downstream event: Peptide Oxidation

Part of:
- Cholestatic Liver Injury induced by Inhibition of the Bile Salt Export Pump (ABCB11) (AOP 27)